Organism: Mycobacterium bovis (strain BCG / Pasteur 1173P2)

Sub-pathway: pyridoxal 5'-phosphate from pyridoxamine 5'-phosphate
Step 1 of 1: Pyridoxine/pyridoxamine 5'-phosphate oxidase, gene pdxH (BCG_2632), UniProt A1KLV7, EC 1.4.3.5
  pyridoxamine 5'-phosphate + O2 + H2O = pyridoxal 5'-phosphate + H2O2 + NH4(+) [RHEA:15817]
  pyridoxine 5'-phosphate + O2 = pyridoxal 5'-phosphate + H2O2 [RHEA:15149]
  Cofactors: FMN
  Evidence for the pathway: by sequence model

Sub-pathway: pyridoxal 5'-phosphate from pyridoxine 5'-phosphate
Step 1 of 1: Pyridoxine/pyridoxamine 5'-phosphate oxidase, gene pdxH (BCG_2632), UniProt A1KLV7, EC 1.4.3.5
  pyridoxamine 5'-phosphate + O2 + H2O = pyridoxal 5'-phosphate + H2O2 + NH4(+) [RHEA:15817]
  pyridoxine 5'-phosphate + O2 = pyridoxal 5'-phosphate + H2O2 [RHEA:15149]
  Cofactors: FMN
  Evidence for the pathway: by sequence model

Pathway: pyridoxal 5'-phosphate salvage (cofactor metabolism) in Mycobacterium bovis (strain BCG / Pasteur 1173P2).
